MNXR167388: reaction in the MetaNetX namespace

Reaction: hexanoyl-CoA + 1-hexadecanoyl-sn-glycero-3-phosphocholine = 1-hexadecanoyl-2-hexanoyl-sn-glycero-3-phosphocholine + CoA
Mass and charge balanced.

The same reaction in each source database:
- Rhea 37855: hexanoyl-CoA + 1-hexadecanoyl-sn-glycero-3-phosphocholine = 1-hexadecanoyl-2-hexanoyl-sn-glycero-3-phosphocholine + CoA
